Curated chemical-gene interactions, Comparative Toxicogenomics Database (part 1 of 4)
Organism: Rattus norvegicus

The compound results in increased expression of mRNA:
- Abcb1b, Abi2, Ablim3, Acot2, Acox3, Adcy8, Aen, Afmid, Afp, Agap1, Ahnak, Aifm3, Akna, Alcam, Aldh18a1, Ang, Ank2, Ankrd28, Anks6, Ano3, Anxa9, Ap5s1, Apbb3, Arap1, Areg, Arg2, Arhgap22, Arhgef10, Arhgef16, Arhgef6, Arl14ep, Arl4c, Arl5b, Arpc5l, Asic1, Asns, Atf4, Atf5, Atf6, Atf7, Atmin, Atp6v1a, B3galt6, B4galt4, Bdh2, Bex1, Birc7, Blnk, Bloc1s3, Bmp8a, Bmyc, Bpifb6, Clmb, C5h1orf159, Cables2, Cabp1, Cacna1i, Cacnb4, Calr4, Caly, Camta2, Capn5, Capn8, Caskin1, Casp12, Casp4, Cby3, Ccdc15, Ccdc159, Ccdc60, Ccdc9b, Cck, Cckbr, Ccl17, Ccl19, Ccl5, Ccng1, Cd200r1, Cd46, Cd55, Cd86, Cd8b, Cdkn1a, Cdyl2, Cebpg, Cers6, Cgref1, Chac1, Chchd6, Chst10, Chst15, Chst6, Cldn4, Cmpk2, Cmss1, Cnksr1, Col12a1, Col27a1, Cox6a2, Cplx2, Crebl2, Creg1, Csf3, Csrp3, Cst6, Cts7l2, Cux2, Cyp2c7, Cyp3a9, Cyren, Dapk1, Dcp1b, Defb29, Defb52, Dennd11, Dennd1a, Desi1, Dhtkd1, Dlg4, Dmtn, Dnah12, Dnah9, Dnajc12, Dnajc30, Dnm3, Doc2a, Dpep2, Dpysl3, Dtx1, Dus4l, Dusp2, Dusp4, Dynll2, Eaf2, Ears2, Eef2k, Efcab6, Efcc1, Ei24, Eif1ad, Eif2b3, Eif4ebp1, Elmod3, Eml2, Emp2, Enthd1, Eprs1, Ercc4, Etv2, Etv3 (PMID 28801915)
- Etv4, Etv5, Eva1c, Extl1, F3, Fabp5, Faim2, Fam120c, Fam13c, Fam167a, Fam171b, Fam184a, Mims2, Fam219a, Fam220a, Fam227a, Fam241a, Sack1h, Fas, Fastkd1, Fbxl2, Fbxl4, Fcgr2b, Fcgr3a, Fez1, Fgf21, Fhl2, Fibcd1, Fnbp1, Fosl1, Foxe1, Fut1, C1h19orf48, G0s2, Gaa, Gabpb1, Gabrr2, Gal3st4, Galm, Garin1b, Gbp5, Gbp6, Gfra3, Ggt5, Ghitm, Gjb5, Gkap1, Glipr1, Glt8d2, Gng3, Gng8, Gpld1, Gpm6a, Gpr176, Gpt2, Grifin, Grk6, Gstp3, Gtpbp2, Hapln3, hist1h2ail2, Hmga1l1, Hmgb1-ps2, Hnrnpll, Hopx, Hoxc5, Hrk, Hs3st2, Hspa4l, Hspa9, Htatip2, Iars1, Ifrd1, Igfbp5, Il1r1, Il1r2, Il23a, Il6r, Il9r, Inafm1, Inpp5b, Iqck, Irak3, Itga3, Itga8, Jdp2, Jhy, Kcnj4, Kctd13, Kctd19, Kif5c, Klf15, Klhdc1, Klk13, Krt83, Lacc1, Lars1, Ldhd, Lemd2, Lgals9, Lhx9, Lipogenin, Lmo1, Lmo4, Lonp1, Loxl4, Lrrc15, Lrrc28, Lrrc8b, Lrrk1, Ltk, Lyrm7, Lyz2, Macrod1, Macrod2, Mageh1, Mapk11, Mapk8ip3, Mars2, Mcrip1l1, Mcrip2, Med21, Mef2b, Mep1b, Mettl1, Slc60a2b, Mfsd6, Mgmt, Mia, Mib2, Miox, Mpp3, Mro, Mrpl38, Mrps2, Ms4a6a, Msantd3, Msh5, Mt1a, Mt3, Mta1, Mthfd2, Mtus1, Myoc, Naf1, Naglu, Nars1, Nceh1, Ndufaf4, Nfxl1 (PMID 28801915)
- Nhej1, Nhlrc1, Nipal3, Nkd2, Nkr-p1c, Nlrx1, Nnmt, Nos2, Npc1l1, Nptxr, Nqo1, Nr1d1, Nr6a1, Nrg1, Nrn1, Nrp2, Nt5dc3, Nt5m, Nup210, Nupr1, Nxph4, Odc1, Olah, Or4p8, Or5w22, Or8k39, Osgin1, Otog, Otub2, Oxct1, P2rx5, Pard3b, Pask, Pcdh17, Pcdhg@, Pck2, Pde2a, Pde7a, Pdia5, Per1, Pfkfb2, Phf10, Phgdh, Phgr1, Phkg2, Phlda3, Piezo2, Pik3r6, Pinlyp, Pitx3, Piwil2, Plagl1, Plbd1, Pld1, Plekhg1, Plekhh1, Pln, Pmel, Pomgnt1, Ppip5k1, Ppm1j, Ppm1l, Ppp2r2c, Prdx3, Prelid3a, Prkab2, Prkcb, Prmt3, Prnd, Pros1, Prp25l1, Psat1, Psph, Ptges2, Ptpn18, Ptpn5, Ptprn, Pus7l, Pvalb, Pycr1, Pyroxd2, Rab11fip1, Rab3il1, Rab9b, Rad23a, Rangrf, Rasa4, Rassf5, Rbpjl, Rell2, Rexo5, Rftn2, C9orf72, Rgs9, Rhov, Riok3, Rnase4, Rnf141, Rnf149, Robo1, Rpgr, Rpl14-ps1, Rps6ka4, Rragd, Rsad1, Rsad2, RT1-Db1, S1pr5, Sars1, Scgb1d2l1, Scn1b, Sdccag8, Sec16a, Selenow, Serf2, Serpine2, Sesn2, Sfxn1, Sfxn2, Sgms2, Sh3pxd2b, Sh3tc2, Shc2, Shisa2, Shmt2, Siae, Siah2, Sirt2, Sirt3, Slc16a14, Slc16a6, Slc16a8, Slc1a1, Slc1a5, Slc25a33, Slc25a37, Slc25a40, Slc25a54, Slc3a2, Slc45a1, Slc6a9, Slc7a1, Slc7a11, Slc7a3, Slc7a5, Slfn3, Smyd2, Snrpb, Snx20, Sox8 (PMID 28801915)
- Spata31d1, Spats1, Spink4, Spry4, Sptb, Sqstm1, Srm, Stbd1, Stc2, Strbp, Sugct, Sulf2, Susd4, Svip, Syn2, Synm, Synpo2l, Syt10, Sytl2, Tacr2, Taf4b, Taf7l, Tanc2, Tars3, Tcaim, Tcf21, Tcp11, Tecpr1, Tenm4, Timm8a1, Tjp3, Tle6, Tmbim7, Tmem150a, Tmem220, Tmem231, Tmem236, Tmem245, Tmem25, Tmem59l, Tmem86a, Tmx4, Tnfsf15, Tprg1, Trnp1, Tssk3, Ttc8, Ttll3, Txndc16, Txnrd3, Uap1l1, Uba6, Ubd, Uckl1, Ugt2b37, Uncx, Upp1, Usp18, Usp27x, Usp49, Utf1, Vegfa, Vegp2, Vnn3, Vom2r45, Vstm4, Wdr76, Wdr86, Wfdc12, Wfdc18, Wnt7b, Wwc1, Xpot, Yars1, Zbtb8b, Zc3h8, Zdhhc2, Zfp133, Zfp146, Zfp2, Zfp202, Zfp219, Zfp438, Znf454, Zfp503, Zfp51, Zfp597, Zfp639, Zfp717, Zfp846, Zfr2, Zhx2, Zkscan8, Zp3, ZSCAN29 (PMID 28801915)
- Acsl4, Btg1, Ctsl, Ddit3, Efna1, Ftl1, Gadd45a, Gas5, Gpnmb, Herpud1, Hspa5, Ifi27l2a, Klf6, Myc, Plk2, Ppp1r15a, Trib3, Vmp1, Wars1 (PMID 16026605)
- Slc41a2, Zdhhc13, Zdhhc17 (PMID 27157538)
- Cybb, Ncf1 (PMID 18643790)
- Mir141, Mir34a (PMID 29631008)
- Mir200a, Mir204 (PMID 30712312)
- Bax (PMID 19466539)
- Bcl2l11 (PMID 28770951)
- Casp3 (PMID 18035349)
- Hmox1 (PMID 23272707)
- Il6 (PMID 19794909)
- Pnoc (PMID 19162046)
- Ptgs2 (PMID 33035625)
- Sod1 (PMID 12752374)
- Tigar (PMID 33359019)

The compound results in decreased expression of mRNA:
- 3830403N18Rikl, A3galt2, Abca1, Acat2, Acsl3, Acss2, Adamts1, Aif1, Ak4, Aldh1a1, Aldoc, Angptl4, Ankrd37, Anks4b, Anxa1, Apoa2, Apol3l1, Aqp3, Aqp9, Arc, Arhgef4, Arhgef7, Arid4b, Asb5, Atp6v1e2, mt-Atp8, Avil, Bcl2l11, Brwd3, Btd, Btg2, Btnl5, Btnl7, C1qtnf6, C3, C4bpa, C5, C5l1, Cables1, Cabyr, Calcoco1, Cav2, Cav3, Cbs, Ccdc116, Ccl7, Ccn1, Ccng2, Cdhr4, Cdk5r1, Cdkn1c, Cdkn2c, Cfap100, Cfb, Cited1, Cited1l1, Clcn4, Clec2dl1, Cmtm6, Col15a1, Col1a1, Col2a1, Col3a1, Colec10, Colec12, Cp, Ctnnal1, Ctsk, Ctxn1, Cxcl12, Ackr3, Cyp4f4, Derl3, Dhcr7, Dhrs3, Dlx1, Dlx3, Dnaaf5, Dner, Dok3, Dpep1, Dusp1, Dusp14, Ecrg4, Egr1, Egr2, Ehd2, Eid3, Elovl6, Epha4, Etnk1, Fa2h, Fads2, Sack1e, Fasn, Fat4, Fbxl22, Fdps, Fdpsl1, Fdps-ps4, Fis1, Fos, Foxc1, Foxq1, Fscn2, Fut2, Gabrb3, Gadd45b, Gadd45g, Gale, Gcgr, Gja1, Gkn3, Gli3, Gngt2, Gpr37l1, Grb14, Grik3, Gspt2, Gzmc, H1f1, H1f2, H2ac25, H2bc8, H3c1, H4C16, H4c8, Hamp, Hdc, Hexim1, Hipk3, Hist1h2ac, Hist1h2bq, Hist2h2aa2, Hist3h2ba, Hmbox1, Hmga2, Hmgb1, Hmgb4l6, Hmgcs1, Hsd17b7, Id1, Id2, Idh1, Idi1, Ier2, Ier3, Ier5l, Ifi35, Ifi44 (PMID 28801915)
- Ifitm1, Ifitm3, Ifitm3-ps1, Ifitm3-ps2, Igtp, Insig1, Ints2, Irf2, Itgb6, Junb, Kcnk12, Kcnk7, Klf10, Kng1, Lbp, Ldhal1, Lgals4, Lgr4, Lmod2, Lox, Lpal2, Lpar1, Lpin1, Lrp2, Map7d2, Mef2c, Mepe, Mgp, Mmab, Mmp14, Mogat2, Mrps10, Msmo1, Msx2, Mvd, Mxd4, Myh7, Myl4, Mylk, Narf, mt-Nd4l, Ndrg1, Ndrg2, Nim1k, Nmb, Nr4a3, Nsdhl, Nt5c1b, Nxph3, Odf1, Or13j1, Or4p18b, Or5aq1, Osr2, Pabpn1l, Padi3, Parp9, Pbld1, Pcdhgb2, Pcsk9, Pdgfc, Pdgfrl, Pdk2, Peg12, Pias1, Pik3r3, Pjvk, Pla2g2d, Plppr3, Pnrc1, Pof1b, Ppp1r17, Prkar1b, Prkcq, Prss8, Psmb10, Ptgis, Ptpre, Ptrhd1, Rab25, Rab32, Rasd1, Rasl11a, Rbp1, Rgs16, Rhbdl1, Rmdn2, Rnf125, Ropn1l, Rtp3, Rtp4, S100a8, Samd5, Scara5, Scd, Scd4, Sec16b, Sema3c, Sfn, Sh3bgrl3, Sh3rf2, Shc3, Shisa3, Siglec1, Slc10a1, Slc22a1, Slc24a3, Slc26a4, Slc2a12, Slc31a1, Slc38a4, Slc51b, Slc6a6, Slpi, Slpi-ps1, Smad7, Smarcc1, Smim5, Sned1, Socs3, Sostdc1, Sparc, Spib, Sstr2, St14, Stard4, Stat3, Sult1a1, Syndig1l, Syne4, Tcf7l2, Tes, Tex101, Tex19.1, Tex2, Tex26, Tfpi, Tgm2, Timp1, Tle1, Tle2, Tlr6, Tmem223, Tmem247, Tnfaip6, Tnfaip8l2, Tnn, Tnnt2, Tnr, Tns3 (PMID 28801915)
- Tp53inp2, Tph1, Trib1, Tshr, Tspan1, Ttc22, Tuba1a, Txnip, Ube2l6, Unc13d, Upk3bl1, Vav3, Wfikkn1, Wnt2, Wnt6, Ybey, Zan, Zbtb1, Zfp703, Zfp710, Zic2, Zic5 (PMID 28801915)
- Acp5, Adm, Adora2a, Bhlhe41, Cd24, Cdk1, Ldha, Chga, Ddc, Dut, Fads1, Gstm1, H2az1, Hmgb2, Lgals1, Mcm6, Nnat, Odc1, Pclaf, Pcna, Ptgr1, Ret, Rfc2, S100a6, Scd2, Sik1, Slc16a3, Tcf19, Tcp1, Vgf (PMID 16026605)
- Cnnm2, Mmgt2, Nipa1 (PMID 27157538)
- Bdnf, Sirt1 (PMID 29631008)
- Oprl1, Pnoc (PMID 19162046)
- Atp2b2 (PMID 24269647)
- Bcl2 (PMID 19524685)
- Cat (PMID 19931250)
- Drd3 (PMID 17000468)
- Fgf9 (PMID 19476551)
- Il6 (PMID 14737019)
- Kank2 (PMID 31376345)
- Mir181c (PMID 28770951)
- Pla2g4a (PMID 15683734)
- Th (PMID 31430510)

The compound results in increased methylation of gene:
- Adamts1, Adcy8, Adra1d, Ankrd37, Ano3, Arc, Areg, Arhgef4, Arl14ep, Avil, C5, Casp12, Cmpk2, Eaf2, Egr1, Egr2, Fgf2, Fgf21, Foxc1, Gngt2, Gspt2, Il6r, Itga8, Ldhd, Mef2c, Mmp14, Mthfd2, Myoc, Nim1k, Nnat, Nnmt, Otub2, Pias1, Prkcq, Ptpn5, Rab32, Rasd2, Rftn2, Rtp4, Sars1, Slc7a11, Sostdc1, Sulf2, Timp1, Tuba1a (PMID 28801915)

The compound results in increased expression of protein:
- Mtor, Rtn4, Rtn4r, Stat3 (PMID 26648565)
- Aifm1, Cycs, Ripk3 (PMID 31022188)
- Ascl4, Cdkn1a, Cdkn2a (PMID 33737050)
- Cybb, Hmox1, Nfe2l2 (PMID 23272707)
- Ern1, Hspa5, Traf2 (PMID 24140863)
- Il1b, Itgam, Tnf (PMID 31351185)
- Atf4, Ddit3 (PMID 12486162)
- Il6, Ptgs2 (PMID 31430510)
- Ache (PMID 23201480)
- Bad (PMID 18037221)
- Bag5 (PMID 24475098)
- Bax (PMID 18602972)
- Bcl2l11 (PMID 28770951)
- Casp3 (PMID 31376345)
- Nos2 (PMID 15686497)
- Pin1 (PMID 23754278)
- Sirt1 (PMID 18538940)
- Snca (PMID 19287320)
- Sqstm1 (PMID 30165626)
- Tfrc (PMID 12523938)
- Tigar (PMID 33359019)
- Tp53 (PMID 26677001)

The compound results in decreased expression of protein:
- Fth1, Gpx4, Slc7a11 (PMID 33737050)
- Prdx1, Prdx5, Prdx6 (PMID 20600802)
- Lamp1, Map1lc3a (PMID 30165626)
- Slc6a3, Th (PMID 19794909)
- Atp2b2 (PMID 24269647)
- Bcl2 (PMID 18496573)
- Bcl2l1 (PMID 24358303)
- Cat (PMID 19931250)
- Cbs (PMID 21748658)
- Fgf9 (PMID 19476551)
- Kank2 (PMID 31376345)
- Nos1 (PMID 33204711)
- Pcna (PMID 26677001)
- Pink1 (PMID 24475098)
- Sirt1 (PMID 17583434)
- Snca (PMID 31351185)
- Txn1 (PMID 24140863)
- Txn1 (PMID 28082123)

The compound results in decreased methylation of gene:
- Adm, Aqp3, C5l1, Fa2h, Gja1, H2ac25, Id1, Mfap2, Nppb, Rab25, Sema3c, Slc26a4, Tmbim7 (PMID 28801915)

The compound results in increased phosphorylation of protein:
- Mapk11, Mapk12, Mapk13, Mapk8, Nfkbia (PMID 33035625)
- Gsk3b, Mapk1, Mapk3 (PMID 20064577)
- Map2k6, Map3k5 (PMID 28939911)
- Jun (PMID 18037221)
- Mapk14 (PMID 22019741)

The compound results in increased activity of protein:
- Akt1 (PMID 26048653)
- Capn1 (PMID 18496573)
- Casp3 (PMID 12523938)
- Casp8 (PMID 33127410)
- Casp9 (PMID 18037221)
- Cat (PMID 19794909)
- Glb1 (PMID 33737050)

The compound results in decreased activity of protein:
- Cat, Gsr (PMID 31430510)
- Aco2 (PMID 11520895)
- Cp (PMID 23298529)
- Nqo1 (PMID 22019741)
- Sod1 (PMID 28442376)

The compound affects the localization of protein:
- Aifm1, Cycs (PMID 19466539)
- Mapt (PMID 17634376)
- Nfe2l2 (PMID 26048653)

The compound results in decreased phosphorylation of protein:
- Mapk1, Mapk3 (PMID 21800153)
- Akt1 (PMID 15247282)
- Creb1 (PMID 24269647)

The compound results in increased cleavage of protein:
- Casp12 (PMID 24140863)
- Casp3 (PMID 20600802)
- Parp1 (PMID 24875324)
- Prkcd (PMID 15033169)

The compound affects the expression of mRNA:
- H2bc27, Hist1h2an (PMID 28801915)
- Casp3 (PMID 33645131)

The compound affects the expression of protein:
- Hmox1, Nqo1 (PMID 33645131)

The compound results in increased expression of protein modified form:
- Rela (PMID 31376345)
- Snca (PMID 17280646)

The compound results in decreased localization of protein:
- Nfe2l2 (PMID 22019741)

The compound results in increased secretion of protein:
- Tnf (PMID 18700057)

The compound results in increased acetylation of protein:
- Tp53 (PMID 17583434)

Interactions in context:
- ACHE protein affects the reaction [the compound results in increased cleavage of CASP3 protein] (PMID 23201480)
- ACHE protein affects the susceptibility to the compound (PMID 23201480)
- [the compound results in increased activity of CAPN1 protein] which results in increased localization of AIFM1 protein (PMID 18496573)
- KANK2 protein inhibits the reaction [the compound results in increased expression of AIFM1 protein] (PMID 31376345)
- Quercetin inhibits the reaction [the compound affects the localization of AIFM1 protein] (PMID 19466539)
- Resveratrol inhibits the reaction [the compound affects the localization of AIFM1 protein] (PMID 19466539)
- 2-(4-morpholinyl)-8-phenyl-4H-1-benzopyran-4-one inhibits the reaction [Ecdysterone promotes the reaction [the compound results in increased activity of AKT1 protein]] (PMID 26048653)
- 2-(4-morpholinyl)-8-phenyl-4H-1-benzopyran-4-one inhibits the reaction [[Selegiline co-treated with the compound] results in increased phosphorylation of AKT1 protein] (PMID 22019741)
- Ecdysterone promotes the reaction [the compound results in increased activity of AKT1 protein] (PMID 26048653)
- [Selegiline co-treated with the compound] results in increased phosphorylation of AKT1 protein (PMID 22019741)
- sodium bisulfide inhibits the reaction [the compound results in decreased phosphorylation of AKT1 protein] (PMID 21800153)
- AQP9 protein results in increased transport of the compound (PMID 29566083)
- ferrostatin-1 inhibits the reaction [the compound results in increased expression of ASCL4 protein] (PMID 33737050)
- ATP2B2 protein results in decreased susceptibility to the compound (PMID 24269647)
- ML 9 inhibits the reaction [the compound results in increased expression of BAD protein] (PMID 24358303)
- MRS 1845 inhibits the reaction [the compound results in increased expression of BAD protein] (PMID 24358303)
- STIM1 mutant form inhibits the reaction [the compound results in increased expression of BAD protein] (PMID 24358303)
- [the compound results in increased activity of CAPN1 protein] which results in increased localization of BAX protein (PMID 18496573)
- Amitriptyline inhibits the reaction [the compound results in increased expression of BAX protein] (PMID 19135049)
- benserazide, levodopa drug combination inhibits the reaction [the compound results in increased expression of BAX mRNA] (PMID 27053303)
- Drugs, Chinese Herbal inhibits the reaction [the compound results in increased expression of BAX mRNA] (PMID 19524685)
- Drugs, Chinese Herbal inhibits the reaction [the compound results in increased expression of BAX protein] (PMID 19524685)
- Misoprostol inhibits the reaction [the compound results in increased expression of BAX protein] (PMID 18602972)
- ML 9 inhibits the reaction [the compound results in increased expression of BAX protein] (PMID 24358303)
- MRS 1845 inhibits the reaction [the compound results in increased expression of BAX protein] (PMID 24358303)
- oridonin inhibits the reaction [the compound results in increased expression of BAX mRNA] (PMID 31430510)
- peoniflorin inhibits the reaction [the compound results in increased expression of BAX mRNA] (PMID 27053303)
- Quercetin inhibits the reaction [the compound results in increased expression of BAX mRNA] (PMID 19466539)
- Resveratrol inhibits the reaction [the compound results in increased expression of BAX mRNA] (PMID 19466539)
- STIM1 mutant form inhibits the reaction [the compound results in increased expression of BAX protein] (PMID 24358303)
- Tranylcypromine inhibits the reaction [the compound results in increased expression of BAX protein] (PMID 19135049)
- [the compound co-treated with Quercetin] results in increased expression of BCL2 mRNA (PMID 19466539)
- [the compound co-treated with Resveratrol] results in increased expression of BCL2 mRNA (PMID 19466539)
- Amitriptyline inhibits the reaction [the compound results in decreased expression of BCL2 protein] (PMID 19135049)
- benserazide, levodopa drug combination inhibits the reaction [the compound results in decreased expression of BCL2 mRNA] (PMID 27053303)
- Drugs, Chinese Herbal inhibits the reaction [the compound results in decreased expression of BCL2 mRNA] (PMID 19524685)
- Drugs, Chinese Herbal inhibits the reaction [the compound results in decreased expression of BCL2 protein] (PMID 19524685)
- ML 9 inhibits the reaction [the compound results in decreased expression of BCL2 protein] (PMID 24358303)
- MRS 1845 inhibits the reaction [the compound results in decreased expression of BCL2 protein] (PMID 24358303)
- oridonin inhibits the reaction [the compound results in decreased expression of BCL2 mRNA] (PMID 31430510)
- peoniflorin inhibits the reaction [the compound results in decreased expression of BCL2 mRNA] (PMID 27053303)
- sodium bisulfide inhibits the reaction [the compound results in decreased expression of BCL2 protein] (PMID 21800153)
- STIM1 mutant form inhibits the reaction [the compound results in decreased expression of BCL2 protein] (PMID 24358303)
- Tranylcypromine inhibits the reaction [the compound results in decreased expression of BCL2 protein] (PMID 19135049)
- ML 9 inhibits the reaction [the compound results in decreased expression of BCL2L1 protein] (PMID 24358303)
- MRS 1845 inhibits the reaction [the compound results in decreased expression of BCL2L1 protein] (PMID 24358303)
- STIM1 mutant form inhibits the reaction [the compound results in decreased expression of BCL2L1 protein] (PMID 24358303)
- MIR181C mRNA inhibits the reaction [the compound results in increased expression of BCL2L11 mRNA] (PMID 28770951)
- MIR181C mRNA inhibits the reaction [the compound results in increased expression of BCL2L11 protein] (PMID 28770951)
- [the compound results in increased activity of CAPN1 protein] which results in increased activity of CASP3 protein (PMID 18496573)
- pyrazolanthrone inhibits the reaction [the compound results in increased cleavage of CASP12 protein] (PMID 24140863)
- TXN protein affects the reaction [the compound results in increased cleavage of CASP12 protein] (PMID 24140863)
- the compound results in increased cleavage of and results in increased activity of CASP3 protein (PMID 19466539)
- 2-(2-amino-3-methoxyphenyl)-4H-1-benzopyran-4-one affects the reaction [[gastrodin co-treated with rhyncophylline] affects the reaction [the compound affects the expression of CASP3 mRNA]] (PMID 33645131)
- 2-(4-morpholinyl)-8-phenyl-4H-1-benzopyran-4-one affects the reaction [[gastrodin co-treated with rhyncophylline] affects the reaction [the compound affects the expression of CASP3 mRNA]] (PMID 33645131)
- Amitriptyline inhibits the reaction [the compound results in increased activity of CASP3 protein] (PMID 19135049)
- benserazide, levodopa drug combination inhibits the reaction [the compound results in increased activity of CASP3 protein] (PMID 27053303)
- Copper Sulfate inhibits the reaction [the compound results in increased activity of CASP3 protein] (PMID 28442376, 33127410)
- Cyclosporine inhibits the reaction [the compound results in increased activity of CASP3 protein] (PMID 19135049)
- Deferoxamine inhibits the reaction [the compound results in increased activity of CASP3 protein] (PMID 12523938)
- Drugs, Chinese Herbal inhibits the reaction [the compound results in increased activity of CASP3 protein] (PMID 19524685)
- Fluoxetine promotes the reaction [the compound results in increased activity of CASP3 protein] (PMID 19135049)
- [gastrodin co-treated with rhyncophylline] affects the reaction [the compound affects the expression of CASP3 mRNA] (PMID 33645131)
- Glyburide inhibits the reaction [the compound results in increased activity of CASP3 protein] (PMID 16310184)
- GPX1 protein inhibits the reaction [the compound results in increased activity of CASP3 protein] (PMID 12523938)
- Guanosine inhibits the reaction [the compound results in increased activity of CASP3 protein] (PMID 25174304)
- KANK2 protein inhibits the reaction [the compound results in increased expression of CASP3 protein] (PMID 31376345)
- Lithium Chloride affects the reaction [[gastrodin co-treated with rhyncophylline] affects the reaction [the compound affects the expression of CASP3 mRNA]] (PMID 33645131)
- MIR181C mRNA inhibits the reaction [the compound results in increased activity of CASP3 protein] (PMID 28770951)
- Misoprostol inhibits the reaction [the compound results in increased activity of CASP3 protein] (PMID 18602972)
- N,N'-bis(2-hydroxybenzyl)ethylenediamine-N,N'-diacetic acid inhibits the reaction [the compound results in increased activity of CASP3 protein] (PMID 12523938)
- Oligopeptides inhibits the reaction [the compound results in increased activity of CASP3 protein] (PMID 25868679)
- oridonin inhibits the reaction [the compound results in increased activity of CASP3 protein] (PMID 31430510)
- pedicularioside A inhibits the reaction [the compound results in increased expression of CASP3 mRNA] (PMID 18035349)
- peoniflorin inhibits the reaction [the compound results in increased activity of CASP3 protein] (PMID 27053303)
- Plant Preparations inhibits the reaction [the compound results in increased activity of CASP3 protein] (PMID 24875324)
- Polysaccharides inhibits the reaction [the compound results in increased activity of CASP3 protein] (PMID 24875324)
- Quercetin inhibits the reaction [the compound results in increased cleavage of and results in increased activity of CASP3 protein] (PMID 19466539)
- Resveratrol inhibits the reaction [the compound results in increased cleavage of and results in increased activity of CASP3 protein] (PMID 19466539)
- tetrakis(4-benzoic acid)porphyriniron(III) inhibits the reaction [the compound results in increased activity of CASP3 protein] (PMID 12523938)
- TFRC protein promotes the reaction [the compound results in increased activity of CASP3 protein] (PMID 12523938)
- Tranylcypromine inhibits the reaction [the compound results in increased activity of CASP3 protein] (PMID 19135049)
- Copper Sulfate inhibits the reaction [the compound results in increased activity of CASP8 protein] (PMID 33127410)
- Copper Sulfate inhibits the reaction [the compound results in increased activity of CASP9 protein] (PMID 28442376, 33127410)
- Oligopeptides inhibits the reaction [the compound results in increased activity of CASP9 protein] (PMID 25868679)
- Plant Preparations inhibits the reaction [the compound results in increased activity of CASP9 protein] (PMID 24875324)
- Polysaccharides inhibits the reaction [the compound results in increased activity of CASP9 protein] (PMID 24875324)
- Tat-JBD peptide inhibits the reaction [the compound results in increased activity of CASP9 protein] (PMID 18037221)
- Tat-JBD peptide inhibits the reaction [the compound results in increased phosphorylation of CASP9 protein] (PMID 18037221)
- oridonin inhibits the reaction [the compound results in decreased activity of CAT protein] (PMID 31430510)
- sesamin inhibits the reaction [the compound results in increased activity of CAT protein] (PMID 19794909)
- ferrostatin-1 inhibits the reaction [the compound results in increased expression of CDKN1A protein] (PMID 33737050)
- ferrostatin-1 inhibits the reaction [the compound results in increased expression of CDKN2A protein] (PMID 33737050)
- CIB1 protein inhibits the reaction [the compound promotes the reaction [MAP3K5 protein binds to MAP2K7 protein]] (PMID 28939911)
- CIB1 protein inhibits the reaction [the compound promotes the reaction [MAP3K5 protein binds to TRAF2 protein]] (PMID 28939911)
- CIB1 protein inhibits the reaction [the compound results in increased phosphorylation of MAP2K6 protein] (PMID 28939911)
- CIB1 protein inhibits the reaction [the compound results in increased phosphorylation of MAP3K5 protein] (PMID 28939911)
- CIB1 protein results in decreased susceptibility to the compound (PMID 28939911)
- Copper Sulfate inhibits the reaction [the compound results in decreased activity of CP protein] (PMID 23298529)
- astaxanthine inhibits the reaction [the compound results in increased expression of CYBB mRNA] (PMID 23272707)
- astaxanthine inhibits the reaction [the compound results in increased expression of CYBB protein] (PMID 23272707)
- diphenyleneiodonium inhibits the reaction [the compound results in increased expression of CYBB mRNA] (PMID 23272707)
- diphenyleneiodonium inhibits the reaction [the compound results in increased expression of CYBB protein] (PMID 23272707)
- Edaravone inhibits the reaction [the compound results in increased expression of CYBB mRNA] (PMID 18643790)
- Hemin inhibits the reaction [the compound results in increased expression of CYBB mRNA] (PMID 23272707)
- Hemin inhibits the reaction [the compound results in increased expression of CYBB protein] (PMID 23272707)
- tin protoporphyrin IX inhibits the reaction [astaxanthine inhibits the reaction [the compound results in increased expression of CYBB mRNA]] (PMID 23272707)
- tin protoporphyrin IX inhibits the reaction [Hemin inhibits the reaction [the compound results in increased expression of CYBB mRNA]] (PMID 23272707)
- tin protoporphyrin IX inhibits the reaction [Hemin inhibits the reaction [the compound results in increased expression of CYBB protein]] (PMID 23272707)
- Quercetin inhibits the reaction [the compound affects the localization of CYCS protein] (PMID 19466539)
- Resveratrol inhibits the reaction [the compound affects the localization of CYCS protein] (PMID 19466539)
- Nicotine inhibits the reaction [the compound results in increased expression of DDIT3 protein] (PMID 28082123)
- TXN protein affects the reaction [the compound results in increased expression of DDIT3 protein] (PMID 24140863)
- [the compound co-treated with Bromocriptine] results in decreased expression of DRD3 mRNA (PMID 17000468)
- the compound promotes the reaction [EGLN1 protein binds to PTGES3 protein] (PMID 29471019)
- the compound results in increased phosphorylation of and results in increased activity of EIF2AK3 protein (PMID 12486162)
- the compound results in increased phosphorylation of and results in increased activity of ERN1 protein (PMID 12486162)
- TXN protein affects the reaction [the compound results in increased expression of ERN1 protein] (PMID 24140863)
- Melatonin inhibits the reaction [the compound results in decreased expression of FGF9 mRNA] (PMID 19476551)
- Melatonin inhibits the reaction [the compound results in decreased expression of FGF9 protein] (PMID 19476551)
- ferrostatin-1 inhibits the reaction [the compound results in decreased expression of FTH1 protein] (PMID 33737050)
- [the compound co-treated with puerarin] results in decreased phosphorylation of FYN protein (PMID 32763437)
- FYN protein affects the reaction [[the compound co-treated with puerarin] results in increased activity of NFE2L2 protein] (PMID 32763437)
- Lithium Chloride inhibits the reaction [[the compound co-treated with puerarin] results in decreased phosphorylation of FYN protein] (PMID 32763437)
- [the compound co-treated with puerarin] results in increased expression of GCLC mRNA (PMID 32763437)
- [the compound co-treated with puerarin] results in increased expression of GCLC protein (PMID 32763437)
- GHRL protein results in decreased susceptibility to the compound (PMID 19931250)
- ferrostatin-1 inhibits the reaction [the compound results in increased activity of GLB1 protein] (PMID 33737050)
- pifithrin inhibits the reaction [the compound results in increased activity of GLB1 protein] (PMID 33737050)
- GPER1 protein promotes the reaction [IGF1 inhibits the reaction [the compound results in increased expression of NOS2 mRNA]] (PMID 33035625)
- GPER1 protein promotes the reaction [IGF1 inhibits the reaction [the compound results in increased expression of NOS2 protein]] (PMID 33035625)
- GPER1 protein promotes the reaction [IGF1 inhibits the reaction [the compound results in increased expression of PTGS2 protein]] (PMID 33035625)
- [the compound co-treated with epigallocatechin gallate] results in increased expression of GPX1 mRNA (PMID 22742579)
- ferrostatin-1 inhibits the reaction [the compound results in decreased expression of GPX4 protein] (PMID 33737050)
- pifithrin inhibits the reaction [the compound results in decreased expression of GPX4 protein] (PMID 33737050)

Compound: 1-Methyl-4-phenylpyridinium (MeSH D015655)
